prostaglandin F3alpha
Danio rerio, Comparative Toxicogenomics Database, MeSH C034238

Effects on cell and tissue processes:
- [Cadmium affects metabolic process] which results in increased abundance of prostaglandin F3alpha, in Intestines (PMID 39288879)
